Inflammatory signaling pathway and the resulting downstream responses
Sargassum Seaweed as a Source of Anti-Inflammatory Substances and the Potential Insight of the Tropical Species: A Review. Saraswati, et al. Mar Drugs. 2019 Oct;17(10):590. PMC6835611, F7

The inflammatory signaling pathway and the resulting downstream responses. Signs of and show the potential modulation of Sargassum bioactive compounds on the inflammatory response, including (1) the inhibition of NF-kB and MAPK activation, (2) the inhibition of pro-inflammatory enzymes PLA2, 5-LOX, COX-2, iNOS, and (3) the direct scavenging of radical species. This illustration was created by the author using Biorender.com.

Text mining of the figure suggests these Homo sapiens genes: IL13, VCAM1, ICAM1, MMP9
